Regulator: Ibutamoren
Type: chemical
Organism: Homo sapiens
Identifier: CID:178024

Targets:
- Ibutamoren (chemical) up-regulates the activity of GHSR by chemical activation. PMID 31160049